Iron-Sulfur Protein (ISP) Superfamily (Transporter Classification Database)
============================================================

Iron-Sulfur proteins are found within many multi-component electron carrier systems, several of which transport protons and/or electrons across the membrane.
3.D.1 - The H+ or Na+-translocating NADH Dehydrogenase (NDH) Family3.D.6 - The Ion (H+ or Na+)-translocating NADH:Ferredoxin Oxidoreductase (NFO or RNF) Family
3.D.7 - The H2:Heterodisulfide Oxidoreductase (HHO) Family
3.D.8 - The Na+- or H+-Pumping Formyl Methanofuran Dehydrogenase (FMF-DH) Family
3.D.9 - The H+-translocating F420H2 Dehydrogenase (F420H2DH) Family
3.D.10 - The Prokaryotic Succinate Dehydrogenase (SDH) Family
3.D.11 - The Periplasmic Nitrate Reductase Complex (NAP) Complex Family
5.A.3 - The Prokaryotic Molybdopterin-containing Oxidoreductase (PMO) Family
5.B.4 - The Plant Photosystem I Supercomplex (PSI) Family
5.B.11 - The One Electron Transmembrane Transfer Complex (TmcABCD) Family
5.B.12 - The One Electron Transmembrane Transfer Complex (DsrMKJOP) Family
5.B.13 - The One Electron Transmembrane Transfer Complex (HmcABCDEF) Family